indoxyl sulfate(out) = indoxyl sulfate(in)
Rhea reaction RHEA:82891

Left side:
- indoxyl sulfate [indoxyl sulfate(1−)] (outside): CHEBI:144643; formula C8H6NO4S, charge -1; SMILES O=S(=O)([O-])Oc1c[nH]c2ccccc12
Right side:
- indoxyl sulfate [indoxyl sulfate(1−)] (inside): CHEBI:144643; formula C8H6NO4S, charge -1; SMILES O=S(=O)([O-])Oc1c[nH]c2ccccc12
Reaction SMILES (left to right): O=S(=O)([O-])OC1=CN/C2=C\C=C/C=C\12>>O=S(=O)([O-])OC1=CN/C2=C\C=C/C=C\12
Status: approved, transport across a membrane, chemically balanced.

Enzymes curated in Swiss-Prot (2 proteins, 2 organisms):
- Mus musculus (Mouse): Slc17a3, Sodium-dependent phosphate transport protein 4 (Q5SZ93; physiological direction right-to-left; experimental; PMID:38641061)
- Homo sapiens (Human): SLC17A3, Sodium-dependent phosphate transport protein 4 (O00476; physiological direction right-to-left; by similarity)

Literature: PMID:38641061
